ethylmalonyl-CoA pathway

14 reactions in ModelSEED biochemistry, ordered through shared intermediates.

1. (S)-Malate:CoA ligase (ADP-forming) (rxn00934): ATP + CoA + L-Malate <=> ADP + Phosphate + Malyl-CoA. EC 6.2.1.9; dG'0 -1.3 +/- 2.0 kcal/mol (dGPredictor)
2. (3S)-3-carboxy-3-hydroxypropanoyl-CoA glyoxylate-lyase (acetyl-CoA-forming) (rxn00331): Malyl-CoA <=> Acetyl-CoA + Glyoxalate. EC 4.1.3.24; dG'0 3.5 +/- 0.0 kcal/mol (openTECR)
3. Acetyl-CoA:acetyl-CoA C-acetyltransferase (rxn00178): 2 Acetyl-CoA <=> CoA + Acetoacetyl-CoA. EC 2.3.1.9; dG'0 5.7 +/- 0.6 kcal/mol (openTECR)
4. (S)-3-Hydroxybutanoyl-CoA:NADP+ oxidoreductase (rxn03861): NADP + 3-Hydroxybutanoyl-CoA <=> NADPH + H+ + Acetoacetyl-CoA. EC 1.1.1.157, 1.1.1.36; dG'0 3.3 +/- 0.5 kcal/mol (eQuilibrator)
5. ethylmalonyl-CoA:NADP+ oxidoreductase (decarboxylating) (rxn16150): NADP + Ethylmalonyl-CoA <=> NADPH + CO2 + Crotonyl-CoA. EC 1.3.1.85
6. R05595 (rxn03874): H2O + Crotonyl-CoA <=> 3-Hydroxybutanoyl-CoA. EC 4.2.1.119, 4.2.1.17, 4.2.1.55; dG'0 -0.9 +/- 0.2 kcal/mol (openTECR)
7. (2S)-ethylmalonyl-CoA epimerase (rxn16825): Ethylmalonyl-CoA <=> (2R)-Ethylmalonyl-CoA. EC 5.1.99.1; dG'0 0.0 +/- 0.0 kcal/mol (eQuilibrator)
8. (2R)-ethylmalonyl-CoA CoA-carbonylmutase (rxn16151): (2R)-Ethylmalonyl-CoA <=> (2S)-Methylsuccinyl-CoA. EC 5.4.99.63; dG'0 -0.0 +/- 0.0 kcal/mol (eQuilibrator)
9. RXN-8959.c (rxn25269): (2S)-Methylsuccinyl-CoA <=> 2 H+ + Mesaconyl-CoA. dG'0 1.2 +/- 0.6 kcal/mol (eQuilibrator)
10. RXN-8960.c (rxn25270): H2O + Mesaconyl-CoA <=> (2R,3S)-beta-methylmalyl-CoA. EC 4.2.1.148; dG'0 0.2 +/- 0.5 kcal/mol (eQuilibrator)
11. RXN-8961.c (rxn25271): (2R,3S)-beta-methylmalyl-CoA <=> Glyoxalate + Propionyl-CoA
12. RXN-8958.c (rxn25268): Ethylmalonyl-CoA <=> (2S)-Methylsuccinyl-CoA. dG'0 -0.0 +/- 0.0 kcal/mol (eQuilibrator)
13. unnamed reaction (rxn42705): (2S)-Methylsuccinyl-CoA + ETF-Oxidized <=> Mesaconyl-CoA + ETF-Reduced. EC 1.3.8.12
14. unnamed reaction (rxn43338): CoA => 2 Acetyl-CoA

Classes: Generation of Precursor Metabolite and Energy